IL15RA: innate immunity interactions
Curated in InnateDB. Organism: Homo sapiens.

- IL15 interacts with IL15RA (physical association). biochemical, PMID 10903799; surface plasmon resonance, PMID 16284400